Pathway figure: De novo pathway enzymes for production of ceramide
Paper: Tamoxifen regulation of sphingolipid metabolism—therapeutic implications. Samy A F Morad, et al. Biochim Biophys Acta. ;1851(9):1134-1145. PMC4516673, F2

Caption: De novo pathway enzymes for production of ceramide. Ceramide synthesis is initiated by serine palmitoyltransferase and culminates with addition of a 4,5-trans double bond in dihydroceramide, catalyzed by dihydroceramide desaturase. Ceramide synthases, which number 6, are the subject of engaged investigations due to their selectivity for an array of fatty acyl-CoAs, giving rise to a myriad of molecular species of ceramides with distinct biological properties. Enzymes of the de novo pathway are shown in italics.
